Disease: DLB
Species: Homo sapiens
Database: PhosphoSitePlus disease-associated sites

Proteins with decreased modification (1):
- YWHAQ (tyrosine 3-monooxygenase/tryptophan 5-monooxygenase activation protein theta): S232-p decreased (Triton X-100 insoluble fraction; associated with clinical and pathological severity); PMID 28695147
